dTDP-4-Dehydrorhamnose reductase (dTDP-4-dehydrorhamnose reductase, rfbD, UniProt P37760)

Organism: Escherichia coli K-12
EC: 1.1.1.133

Reactions catalysed
dTDP-4-dehydro-β-L-rhamnose + NADPH + Hydrogen Ion => NADP + dTDP-β-L-rhamnose

Function
Involved in dTDP-4-dehydrorhamnose reductase activity. Catalyzes the reduction of dTDP-6-deoxy-L-lyxo-4- hexulose to yield dTDP-L-rhamnose. RmlD uses NADH and NADPH nearly equally well.